KB 5-21
organism not stated, Comparative Toxicogenomics Database, MeSH C055830

Interactions in context:
- [KB 5-21 binds to and results in decreased activity of OXTR protein] inhibits the reaction [[OXT protein binds to OXTR protein] which results in increased abundance of Calcium] (PMID 11181528)
- KB 5-21 binds to and results in decreased activity of OXTR protein (PMID 11181528)

Effects on cell and tissue processes:
- [KB 5-21 binds to and results in decreased activity of OXTR protein] inhibits the reaction [[OXT protein binds to OXTR protein] which results in increased cell population proliferation], in Trophoblasts, Cell Line (PMID 11181528)
- [KB 5-21 binds to and results in decreased activity of OXTR protein] inhibits the reaction [[OXT protein binds to OXTR protein] which results in increased cell population proliferation], in Cell Line, Tumor (PMID 11181528)
